argininosuccinate synthase (Argininosuccinate synthase, argG, UniProt P0A6E4)

Organism: Escherichia coli K-12
EC: 6.3.4.5
Copies in the complex: 4

Function:
Involved in argininosuccinate synthase activity. ATP + L-citrulline + L-aspartate = AMP + diphosphate + N(omega)-(L-arginino)succinate.

Reactions catalysed:
Adenosine triphosphate + Citrulline + L-Aspartic acid => Pyrophosphate + Adenosine monophosphate + Argininosuccinic acid